Pathway: L-threonine biosynthesis
Organism: Yersinia pestis (strain Pestoides F)

Class: Amino-acid biosynthesis

Sub-pathway: L-threonine from L-aspartate
Step 4 of 5: Homoserine kinase, gene thrB (YPDSF_3173), UniProt A4TQG9, EC 2.7.1.39
  L-homoserine + ATP = O-phospho-L-homoserine + ADP + H(+) [RHEA:13985]
  Location: Cytoplasm
  Function: Catalyzes the ATP-dependent phosphorylation of L-homoserine to L-homoserine phosphate.
  Evidence for the pathway: by sequence model
